Histidine Metabolism in an unnamed organism
Subsystem of Thomas2014 - The effect of aspirin resistance on platelet metabolism (constraint-based modelling) (BioModels MODEL1401290000), a genome-scale metabolic model of an unnamed organism. It holds 1 reaction and 2 genes.

1. histidine decarboxylase (HISDC), EC 4.1.1.22, 4.1.1.28
   H+ cytosol + L-Histidine cytosol -> Histamine cytosol + CO2 cytosol  (cytosol)
   Genes: 3067 or 1644